# 2-alkyl-3-oxoalkanoate reductase
KEGG ortholog K22320
Symbol: oleD
EC: 1.1.1.412

Functional classification:
- KEGG Orthology (KO) > Not Included in Pathway or Brite > Unclassified: metabolism > Enzymes with EC numbers
- Enzymes > 1. Oxidoreductases > 1.1  Acting on the CH-OH group of donors > 1.1.1  With NAD+ or NADP+ as acceptor > 1.1.1.412  2-alkyl-3-oxoalkanoate reductase

Cross-references:
- COG: COG0451

References:
- Sukovich DJ et al. Structure, function, and insights into the biosynthesis of a head-to-head hydrocarbon in Shewanella oneidensis strain MR-1. Appl Environ Microbiol 76:3842-9 (2010) doi:10.1128/AEM.00433-10
